Reaction: Lic-EIIA + Lic-EIIBC-phosphate = Lic-EIIA-phosphate + Lic-EIIBC
Not balanced or not checked.

The same reaction in each source database:
- ModelSEED: Lic-EIIA-phosphate + Lic-EIIBC = Lic-EIIA + Lic-EIIBC-phosphate

Names: rbs_407

Source identifiers: ModelSEED rxn11126
MetaNetX MNXR136499
